Pyruvate fermentation in Staphylococcus aureus (strain Mu50 / ATCC 700699)

Class: Fermentation

Sub-pathway: formate from pyruvate
Step 1 of 1: Formate acetyltransferase, gene pflB (SAV0226), UniProt Q99WZ7, EC 2.3.1.54
  formate + acetyl-CoA = pyruvate + CoA [RHEA:11844]
  Location: Cytoplasm
  Function: Catalyzes the conversion of pyruvate to formate and acetyl-CoA.
